Relations of Homo sapiens MAPRE2 in PhosphoSitePlus, through Pathway Commons

MAPRE2 has its phosphorylation controlled by CDKL5 [PMID 17287340, 18669648, 23186163, 23312004, 24275569, 34605059]; CSNK2A1 [PMID 23844040].